Category: tweety chloride
Organism: Homo sapiens
Source: Almen2009, functional category of intercellular communication
Parent category: ion channel

Members (3):
- TTYH1, TTYH2, TTYH3